# DTNBP1-TRIM32 complex

Organism: Homo sapiens
Source: CORUM
Cell line: HEK293T cells
Purification: coimmunoprecipitation
Reference: PMID 19349376

Subunits (2):
- DTNBP1 (dystrobrevin binding protein 1): Dysbindin
- TRIM32 (tripartite motif containing 32): E3 ubiquitin-protein ligase TRIM32

Functions: protein ubiquitination
